A human signalling or metabolic network element (an asterisk marks a variant)

Definition
(IL12,IL23A) -> ((IL12RB1+IL12RB2),(IL12RB1+IL23R)) -> (JAK2+TYK2) -> (STAT3,STAT4)

Steps
1) (IL12,IL23A) (((IL12A, IL12B), IL23A)) activates ((IL12RB1+IL12RB2),(IL12RB1+IL23R)) ((IL12RB1+IL12RB2), (IL12RB1+IL23R)).
2) ((IL12RB1+IL12RB2),(IL12RB1+IL23R)) activates (JAK2+TYK2).
3) (JAK2+TYK2) activates (STAT3,STAT4).

Genes
  IL12A; interleukin 12A (GeneID 3592)
  IL12B; interleukin 12B (GeneID 3593)
  IL23A; interleukin 23 subunit alpha (GeneID 51561)
  IL12RB1; interleukin 12 receptor subunit beta 1 (GeneID 3594)
  IL12RB2; interleukin 12 receptor subunit beta 2 (GeneID 3595)
  IL23R; interleukin 23 receptor (GeneID 149233)
  JAK2; Janus kinase 2 (GeneID 3717)
  TYK2; tyrosine kinase 2 (GeneID 7297)
  STAT3; signal transducer and activator of transcription 3 (GeneID 6774)
  STAT4; signal transducer and activator of transcription 4 (GeneID 6775)

This network is IL12/23 to Jak-STAT signaling pathway.
KEGG network element N01557, Homo sapiens
Type: Reference

Network maps
  JAK-STAT signaling (nt06518)

Pathways
  JAK-STAT signaling pathway (hsa04630)

References
  Morris R et al. The molecular details of cytokine signaling via the JAK/STAT pathway. Protein Sci 27:1984-2009 (2018) doi:10.1002/pro.3519
  Salas A et al. JAK-STAT pathway targeting for the treatment of inflammatory bowel disease. Nat Rev Gastroenterol Hepatol 17:323-337 (2020) doi:10.1038/s41575-020-0273-0
